TRH
Type: protein
Organism: Homo sapiens
Identifier: P20396
Protein name: Pro-thyrotropin-releasing hormone

Curated causal relations that act on it:
1. GATA2 (Endothelial transcription factor GATA-2) increases the expression of TRH by transcriptional regulation.
  Evidence (PMID 33201916; Chlorocebus aethiops, CV-1 cell): The rat prepro-TRH gene is activated by GATA2.